Candidate Homo sapiens genes, from OCR of the figure and alias matching: FAT4, PAK6, MTOR

Caption: Role of FAT4 in cancer progression.Across 30 + cancer types, FAT4 acts as a pan-cancer gatekeeper: it sustains planar cell polarity and adherens junctions, thereby silencing the Hippo–YAP, Wnt/β-catenin and PI3K/AKT hubs that drive EMT, proliferation and immune escape. Loss-of-function mutations, promoter methylation or miRNA-mediated repression of FAT4 unleash these pathways, accelerate cytoskeletal remodeling and foster stem-like, metastatic and immunosuppressive phenotypes, while its mutation signature simultaneously marks high tumor mutational burden and predicts both prognosis and immunotherapy response
Paper: Research on the role and mechanism of FAT4 in the development and progression of tumor and non-tumor diseases. Lingli Zhong, et al. Discov Oncol. 2026 Dec;17(NA). PMC13272722, F2
Pathway figure: FAT4 in cancer progression
